# glycerone-phosphate phosphate-lyase (methylglyoxal-forming)
KEGG reaction R01016

## Equation
Glycerone phosphate <=> Methylglyoxal + Orthophosphate

## Compounds
- Orthophosphate (C00009, H3PO4)
- Glycerone phosphate (C00111, C3H7O6P)
- Methylglyoxal (C00546, C3H4O2)

## Substrate-product pairs
- Glycerone phosphate / Methylglyoxal (RC00424)

## Pathways
- Propanoate metabolism (map00640)
- Metabolic pathways (map01100)
- Microbial metabolism in diverse environments (map01120)

## Enzymes
- 4.2.99.12 carboxymethyloxysuccinate lyase (EC 4.2.3.3)

## Orthologs
- methylglyoxal synthase (mgsA, K01734): E. coli mgsA

## Cross-references
- RHEA: 17940
